Recon3D flux-consistent model: Glutathione metabolism
Organism: Homo sapiens
16 reactions and 25 genes.

1. Glutathione Peroxidase, Extracellular, EC 1.11.1.9
   2 Reduced Glutathione + Hydrogen Peroxide => 2 H2O + Glutathione Disulfide (Oxidized Glutathione)  (extracellular space)
   Genes: GPX3 or GPX6 or GPX7 or GPX2 or GPX1
   Evidence: PMID 3619451

2. Gamma-Glutamyltranspeptidase, EC 3.4.11.4
   H2O + Reduced Glutathione <=> L-Cysteinylglycine + L-Glutamate  (extracellular space)
   Genes: (GGT5 or GGT1 or GGTLC1 or GGT2P or LOC102724197 or GGT7 or GGT6) or ((GGT5 or GGT1 or GGTLC1 or GGT2P or LOC102724197 or GGT7 or GGT6) and GGTLC2)
   Evidence: PMID 1968061, 3511062

3. Alanyl Aminopeptidase (Cys-Gly) (E), EC 3.4.11.2
   H2O + L-Cysteinylglycine => L-Cysteine + Glycine  (extracellular space)
   Genes: ANPEP
   Evidence: PMID 6126478
   Note: SAB. rat lumen renal proximal tubule preparation cysteinylglycine metabolism measured due to aminopeptidase M (=N); the annotation in BiGG of strong biochemical evidence in a textbook could not be found in the Google Books version search of this book; intensively sought for human metabolism; human metabolism is likely though not proven directly

4. Gamma-Glutamylcyclotransferase, EC 2.3.2.4
   5-L-Glutamyl-L-Alanine [extracellular space] => L-Alanine [cytosol] + 5-Oxoprolinate [cytosol]
   Genes: GGCT
   Evidence: PMID 2570694

5. 5-Oxoproline Amidohydrolase (ATP-Hydrolysing) (Ir), EC 3.5.2.9
   2 H2O + ATP + 5-Oxoprolinate => H+ + ADP + Orthophosphate + L-Glutamate  (cytosol)
   Genes: OPLAH
   Evidence: PMID 9751079
   Note: AF Added from KEGG

6. Gamma-Glutamylcysteine Synthetase, EC 6.3.2.2
   ATP + L-Glutamate + L-Cysteine => H+ + ADP + Orthophosphate + Gamma-L-Glutamyl-L-Cysteine  (cytosol)
   Genes: GCLC and GCLM

7. Glutathione Synthetase, EC 6.3.2.3
   ATP + Glycine + Gamma-L-Glutamyl-L-Cysteine => H+ + ADP + Orthophosphate + Reduced Glutathione  (cytosol)
   Genes: GSS

8. Glutathione Peroxidase, EC 1.11.1.9
   Hydrogen Peroxide + 2 Reduced Glutathione => 2 H2O + Glutathione Disulfide (Oxidized Glutathione)  (cytosol)
   Genes: PRDX2 or PRDX1 or GPX2 or GPX1 or PRDX1 or GPX1 or PRDX1 or PRDX2 or GPX4 or PRDX2
   Evidence: PMID 15802613, 17015272, 17015273

9. Glutathione:NAD+ Oxidoreductase, EC 1.8.1.7
   NAD+ + 2 Reduced Glutathione <=> H+ + NADH + Glutathione Disulfide (Oxidized Glutathione)  (cytosol)
   Genes: GSR
   Evidence: PMID 10781871, 12821209, 237878, 31912, 4380255, 8981046, 9621574
   Note: IT - fixed proton

10. Glutathione Transport into Mitochondria
   H2O [cytosol] + ATP [cytosol] + Reduced Glutathione [cytosol] => H+ [cytosol] + ADP [cytosol] + Orthophosphate [cytosol] + Reduced Glutathione [mitochondrion]
   Note: TV (8-15-2003) Meister, A, Mitochondrial changes associated with glutathione deficiency, Biochimica et Biophysica Acta 1271 (1995) 35-42. The article reports that this is an active transport but doesn't not specify if it uses atp.

11. Glutathione Peroxidase, Mitochondria, EC 1.11.1.9
   Hydrogen Peroxide + 2 Reduced Glutathione => 2 H2O + Glutathione Disulfide (Oxidized Glutathione)  (mitochondrion)
   Genes: PRDX3 or PRDX3 or GPX4 or GPX1
   Evidence: PMID 12427732
   Note: TV (8-15-2003)

12. Glutathione:NAD+ Oxidoreductase, EC 1.8.1.7
   NAD+ + 2 Reduced Glutathione <=> H+ + NADH + Glutathione Disulfide (Oxidized Glutathione)  (mitochondrion)
   Genes: GSR
   Evidence: PMID 10781871, 12821209, 237878, 31912, 4380255, 8981046, 9621574

13. G-Glutamyltransferase, Extracellular, EC 2.3.2.2
   L-Alanine [cytosol] + Reduced Glutathione [cytosol] => L-Cysteinylglycine [extracellular space] + 5-L-Glutamyl-L-Alanine [extracellular space]
   Genes: GGT3P or GGT1 or GGT1 or GGT1
   Evidence: PMID 15469854
   Note: NCD SAB e see Disussion section of PMID 15469854

14. Gamma-Glutamyltranspeptidase, EC 3.4.11.4
   H2O + Reduced Glutathione <=> L-Glutamate + L-Cysteinylglycine  (cytosol)
   Genes: (GGT5 or GGT1 or GGTLC1 or GGT2P or LOC102724197 or GGT7 or GGT6) or ((GGT5 or GGT1 or GGTLC1 or GGT2P or LOC102724197 or GGT7 or GGT6) and GGTLC2)
   Evidence: PMID 1968061, 3511062

15. Alanyl Aminopeptidase (Cys-Gly), EC 3.4.11.1
   H2O + L-Cysteinylglycine => L-Cysteine + Glycine  (cytosol)
   Genes: ANPEP
   Evidence: PMID 12675513
   Note: SAB. activity measured in cytosol rat liver; IT IS leucine aminopeptidase (EC3.4.11.1) NOT alanyl aminopeptidase EC3.4.11.2 which shows > 80% of the activity; sequence homology rat-human not yet verified; annotation 'extracellular' under B column ERROR

16. (5-L-Glutamyl)-L-Amino-Acid 5-Glutamyltransferase (Cyclizing), EC 2.3.2.4
   Gamma-L-Glutamyl-L-Cysteine => L-Cysteine + 5-Oxoprolinate  (cytosol)
   Genes: GGCT
   Evidence: PMID 6137189